MNXR119699: reaction in the MetaNetX namespace

Reaction: D-glucaro-1,4-lactone (MNXM1101866) + H2O (WATER) = D-glucarate (MNXM1107695) + H(+) (MNXM1)
Mass and charge balanced.
Compounds:
- D-glucaro-1,4-lactone (MNXM1101866; chebi:85336), C6H7O7, charge -1, SMILES O=C([O-])[C@@H](O)[C@H]1OC(=O)[C@H](O)[C@H]1O
- H2O (WATER; mnx:WATER), H2O, charge 0, SMILES [H]O[H]
- D-glucarate (MNXM1107695; chebi:30612), C6H8O8, charge -2, SMILES O=C([O-])[C@@H](O)[C@@H](O)[C@H](O)[C@@H](O)C(=O)[O-]
- H(+) (MNXM1; mnx:PROTON), H, charge 1, SMILES [H+]

The same reaction in each source database:
- MetaCyc RXN-15906: D-glucaro-1,4-lactone + H2O = D-glucarate + H+
- ModelSEED rxn41946: H2O + 1,4-glucarolactone = H+ + Glucarate
